Pathway: phospholipid metabolism
Organism: Burkholderia mallei (strain ATCC 23344)

Class: Lipid metabolism

Member: Phosphate acyltransferase, gene plsX (BMA0529), UniProt Q62LU3, EC 2.3.1.274
  a fatty acyl-[ACP] + phosphate = an acyl phosphate + holo-[ACP] [RHEA:42292]
  Location: Cytoplasm
  Function: Catalyzes the reversible formation of acyl-phosphate (acyl-PO(4)) from acyl-[acyl-carrier-protein] (acyl-ACP). This enzyme utilizes acyl-ACP as fatty acyl donor, but not acyl-CoA.
  Evidence for the pathway: by sequence model
Member: Glycerol-3-phosphate acyltransferase, gene plsY (BMA0372), UniProt Q62M79, EC 2.3.1.275
  an acyl phosphate + sn-glycerol 3-phosphate = a 1-acyl-sn-glycero-3-phosphate + phosphate [RHEA:34075]
  Location: Cell inner membrane; Multi-pass membrane protein
  Function: Catalyzes the transfer of an acyl group from acyl-phosphate (acyl-PO(4)) to glycerol-3-phosphate (G3P) to form lysophosphatidic acid (LPA). This enzyme utilizes acyl-phosphate as fatty acyl donor, but not acyl-CoA or acyl-ACP.
  Evidence for the pathway: by sequence model
